# UreR regulon

Organism: Burkholderia vietnamiensis G4
Source: RegPrecise 3
Regulator type: Transcription factor
Size: 4 genes in 2 operons
Method: comparative genomics reconstruction; positions are relative to the first gene's start codon

Regulated operons:
Operon ureR
  Sites: ACTGGTATGACCAGT at -117 (score 5.7); GCCGGTCAGACCGGC at 56 (score 4.9)
  ureR (Bcep1808_0613): Transcriptional regulator, GntR family
Operon dctA-allH-ureH
  Sites: GCCGGTCTGACCGGC at -229 (score 4.9); ACTGGTCATACCAGT at -56 (score 5.7)
  dctA (Bcep1808_0614): C4-dicarboxylate transport protein
  allH (Bcep1808_0615): Allantoicase (EC 3.5.3.4)
  ureH (Bcep1808_0616): Ureidoglycolate hydrolase (EC 3.5.3.19)

Regulator family: GntR/Others
Regulator locus tag: Bcep1808_0613
Regulog: UreR - Burkholderia
